Ortholog: manganese/iron transport system permease protein
KEGG ortholog K11606
Symbol: sitD

Pathways
* ABC transporters (map02010)

Functional classification
* KEGG Orthology (KO) > Brite Hierarchies > Protein families: signaling and cellular processes > Transporters
* Transporters > ABC transporters, prokaryotic type > Metallic cation, iron-siderophore and vitamin B12 transporters > Manganese/iron transporter

Cross-references
* COG: COG1108
* TC: 3.A.1.15.4 3.A.1.15.7 3.A.1.15.9

References
* Kehres DG et al. SitABCD is the alkaline Mn(2+) transporter of Salmonella enterica serovar Typhimurium. J Bacteriol 184:3159-66 (2002) doi:10.1128/JB.184.12.3159-3166.2002
* Davies BW and Walker GC. Disruption of sitA compromises Sinorhizobium meliloti for manganese uptake required for protection against oxidative stress. J Bacteriol 189:2101-9 (2007) doi:10.1128/JB.01377-06
* Sabri M et al. A SitABCD homologue from an avian pathogenic Escherichia coli strain mediates transport of iron and manganese and resistance to hydrogen peroxide. Microbiology 152:745-58 (2006) doi:10.1099/mic.0.28682-0
